Lc3 synthase within the gangliosynthesis pathways
Multiple phenotypic changes in mice after knockout of the B3gnt5 gene, encoding Lc3 synthase--a key enzyme in lacto-neolacto ganglioside synthesis. Chien-Tsun Kuan, et al. BMC Dev Biol. 2010;10:114-114. PMC2998480, Figure 1

Lc3 synthase within the gangliosynthesis pathways. The X in the lacto-neolacto series biosynthesis pathway indicates a block due to disruption of the Lc3 synthase gene, B3gnt5. Six ganglioside synthesis pathways are shown: globo, gala, neolacto, lacto, a, and b. The molecules 3'-LM1, 3'-isoLM1, and 3',6'-isoLD1 are shown within the lacto-neolacto pathways. Gangliosides GM1 and GD1a are shown in the a-series pathway and ganglioside GD1b in the b-series pathway. Ganglioside nomenclature according to Svennerholm [].
